A drug

## Properties
  Formula: C29H30N6O6
  Exact mass: 558.2227
  Mol weight: 558.58

## Efficacy
  Antihypertensive, Angiotensin II receptor antagonist

## Diseases
  Hypertension

## Targets
  AGTR1

## Pathways of the targets
  Neuroactive ligand-receptor interaction (hsa04080)
  Adrenergic signaling in cardiomyocytes (hsa04261)
  Vascular smooth muscle contraction (hsa04270)
  Renin-angiotensin system (hsa04614)

## Metabolism
  Transporter: ABCC2, ABCB1, ABCG2

## Class
  Cardiovascular agent
  DG01925  Renin-angiotensin system inhibitor
  DG01495  Angiotensin II receptor antagonist
  DG03231  Antihypertensive
  DG01495  Angiotensin II receptor antagonist
  Transporter substrate
  DG01665  ABCB1 substrate
  DG02861  ABCC2 substrate
  DG01913  ABCG2 substrate

Name of this drug: Olmesartan medoxomil (JP19/USP)
KEGG drug D01204
Also called: Benicar (TN); Olmetec (TN)

## Products
  OLMESARTAN MEDOXOMIL (A-S Medication Solutions), OLMESARTAN MEDOXOMIL (A-S Medication Solutions), OLMESARTAN MEDOXOMIL (A-S Medication Solutions), OLMESARTAN MEDOXOMIL (A-S Medication Solutions), OLMESARTAN MEDOXOMIL (A-S Medication Solutions), OLMESARTAN MEDOXOMIL (A-S Medication Solutions), OLMESARTAN MEDOXOMIL (A-S Medication Solutions), OLMESARTAN MEDOXOMIL (A-S Medication Solutions), OLMESARTAN MEDOXOMIL (A-S Medication Solutions), OLMESARTAN MEDOXOMIL (A-S Medication Solutions), OLMESARTAN MEDOXOMIL (A-S Medication Solutions), OLMESARTAN MEDOXOMIL (A-S Medication Solutions), OLMESARTAN MEDOXOMIL (A-S Medication Solutions), OLMESARTAN MEDOXOMIL (A-S Medication Solutions), OLMESARTAN MEDOXOMIL (A-S Medication Solutions), OLMESARTAN MEDOXOMIL (A-S Medication Solutions), OLMESARTAN MEDOXOMIL (Accord Healthcare), OLMESARTAN MEDOXOMIL (Alembic Pharmaceuticals Limited), OLMESARTAN MEDOXOMIL (Alembic Pharmaceuticals), OLMESARTAN MEDOXOMIL (Ascend Laboratories), OLMESARTAN MEDOXOMIL (Aurobindo Pharma Limited), OLMESARTAN MEDOXOMIL (Bryant Ranch Prepack), OLMESARTAN MEDOXOMIL (Bryant Ranch Prepack), OLMESARTAN MEDOXOMIL (Bryant Ranch Prepack), OLMESARTAN MEDOXOMIL (Bryant Ranch Prepack), OLMESARTAN MEDOXOMIL (Bryant Ranch Prepack), OLMESARTAN MEDOXOMIL (Bryant Ranch Prepack), OLMESARTAN MEDOXOMIL (Bryant Ranch Prepack), OLMESARTAN MEDOXOMIL (Bryant Ranch Prepack), OLMESARTAN MEDOXOMIL (Bryant Ranch Prepack), OLMESARTAN MEDOXOMIL (Bryant Ranch Prepack), OLMESARTAN MEDOXOMIL (Bryant Ranch Prepack), OLMESARTAN MEDOXOMIL (Bryant Ranch Prepack), OLMESARTAN MEDOXOMIL (Bryant Ranch Prepack), OLMESARTAN MEDOXOMIL (Bryant Ranch Prepack), OLMESARTAN MEDOXOMIL (Bryant Ranch Prepack), OLMESARTAN MEDOXOMIL (Bryant Ranch Prepack), OLMESARTAN MEDOXOMIL (Bryant Ranch Prepack), OLMESARTAN MEDOXOMIL (Bryant Ranch Prepack), OLMESARTAN MEDOXOMIL (Cadila Pharmaceuticals Limited), OLMESARTAN MEDOXOMIL (Camber Pharmaceuticals), OLMESARTAN MEDOXOMIL (Chartwell RX), OLMESARTAN MEDOXOMIL (Direct_Rx), OLMESARTAN MEDOXOMIL (Direct_Rx), OLMESARTAN MEDOXOMIL (Direct_Rx), OLMESARTAN MEDOXOMIL (Direct_Rx), OLMESARTAN MEDOXOMIL (Direct_rx), OLMESARTAN MEDOXOMIL (Glenmark Pharmaceuticals), OLMESARTAN MEDOXOMIL (Golden State Medical Supply), OLMESARTAN MEDOXOMIL (HEC Pharm USA), OLMESARTAN MEDOXOMIL (Inventia Healthcare Limited), OLMESARTAN MEDOXOMIL (Jubilant Cadista Pharmacuticals), OLMESARTAN MEDOXOMIL (Lannett Company), OLMESARTAN MEDOXOMIL (Lifestar Pharma LLC), OLMESARTAN MEDOXOMIL (Macleods Pharmaceuticals Limited), OLMESARTAN MEDOXOMIL (Modavar Pharmaceuticals LLC), OLMESARTAN MEDOXOMIL (NorthStar RxLLC), OLMESARTAN MEDOXOMIL (Novadoz Pharmaceuticals LLC), OLMESARTAN MEDOXOMIL (Proficient Rx LP), OLMESARTAN MEDOXOMIL (Proficient Rx LP), OLMESARTAN MEDOXOMIL (QUALLENT PHARMACEUTICALS HEALTH LLC), OLMESARTAN MEDOXOMIL (REMEDYREPACK), OLMESARTAN MEDOXOMIL (REMEDYREPACK), OLMESARTAN MEDOXOMIL (REMEDYREPACK), OLMESARTAN MEDOXOMIL (REMEDYREPACK), OLMESARTAN MEDOXOMIL (REMEDYREPACK), OLMESARTAN MEDOXOMIL (Rising Pharma Holdings), OLMESARTAN MEDOXOMIL (ScieGen Pharmaceuticals), OLMESARTAN MEDOXOMIL (Solco Healthcare US), OLMESARTAN MEDOXOMIL (Umedica Laboratories USA), OLMESARTAN MEDOXOMIL (direct rx)

## Classification
  Anatomical Therapeutic Chemical (ATC) classification > C CARDIOVASCULAR SYSTEM > C09 AGENTS ACTING ON THE RENIN-ANGIOTENSIN SYSTEM > C09C ANGIOTENSIN II RECEPTOR BLOCKERS (ARBs), PLAIN > C09CA Angiotensin II receptor blockers (ARBs), plain > C09CA08 Olmesartan medoxomil
  USP drug classification > Cardiovascular Agents > Angiotensin II Receptor Antagonists > Olmesartan
  USP drug classification > Kidney Agents > Angiotensin II Receptor Antagonists > Olmesartan
  Therapeutic category of drugs in Japan > 2  Agents affecting individual organs > 21  Cardiovascular agents > 214  Antihypertensives > 2149  Others
  Drug groups > Cardiovascular agent > DG01925  Renin-angiotensin system inhibitor > DG01495  Angiotensin II receptor antagonist > DG01544  Olmesartan
  Drug groups > Cardiovascular agent > DG03231  Antihypertensive > DG01495  Angiotensin II receptor antagonist > DG01544  Olmesartan
  Drug groups > Transporter substrate > DG01665  ABCB1 substrate > DG01544  Olmesartan
  Drug groups > Transporter substrate > DG02861  ABCC2 substrate > DG01544  Olmesartan
  Drug groups > Transporter substrate > DG01913  ABCG2 substrate > DG01544  Olmesartan
  Target-based classification of drugs > G Protein-coupled receptors > Rhodopsin family > Angiotensin > AGTR1
  Drugs listed in the Japanese Pharmacopoeia > Chemicals
  New drug approvals in the USA [br08319.html] > New molecular entities and new therapeutic biological products
  New drug approvals in Japan [br08318.html] > Drugs with new active ingredients
  New drug approvals in the USA, Europe and Japan [br08328.html] > Approval dates by FDA, EMA and PMDA
  Drug metabolizing enzymes and transporters [br08309.html] > Drug transporters
  Prodrugs [br08324.html]

## Comment
  Active form of prodrug: Olmesartan
  Therapeutic category: 2149
  ATC code: C09CA08
  Chemical structure group: DG01544
  Product (DG01544): D01204<JP/US>
  Product (mixture): D09594<JP> D10284<US> D10285<US> D10288<US>

## Cross-references
  CAS: 144689-63-4
  PubChem: 7848267
  ChEBI: 31932
  LigandBox: D01204
  J-GLOBAL: J689.130F
